An enzyme

Reaction:
D-galactose + NAD+ = D-galactono-1,4-lactone + NADH + H+

Reactions in KEGG:
D-Galactose + NADP+ <=> D-Galactono-1,4-lactone + NADPH + H+ (R01097)
D-Galactose + NADP+ <=> D-Galactono-1,5-lactone + NADPH + H+ (R01096)
D-Galactose + NAD+ <=> D-Galactono-1,5-lactone + NADH + H+ (R08544)
D-Galactose + NAD+ <=> D-Galactono-1,4-lactone + NADH + H+ (R01094)

Substrates:
D-galactose; NAD+

Products:
D-galactono-1,4-lactone; NADH; H+

Pathways:
Galactose metabolism (map00052)
Metabolic pathways (map01100)

This enzyme is D-galactose 1-dehydrogenase.
EC 1.1.1.48
Class: Oxidoreductases > Acting on the CH-OH group of donors > With NAD+ or NADP+ as acceptor
Systematic name: D-galactose:NAD+ 1-oxidoreductase
Also called: D-galactose dehydrogenase; beta-galactose dehydrogenase (ambiguous); NAD+-dependent D-galactose dehydrogenase

Comment:
This enzyme is part of the De Ley-Doudoroff pathway, which is used by some bacteria during growth on D-galactose.

Orthologs:
galactose dehydrogenase (galD, K22215)
D-galactose 1-dehydrogenase (gal, K00035)

History:
EC 1.1.1.48 created 1961, modified 2011

References:
DE LEY J and DOUDOROFF M. The metabolism of D-galactose in Pseudomonas saccharophila. J Biol Chem 227:745-57 (1957) PMID:13462997
HU AS and CLINE AL. THE REGULATION OF SOME SUGAR DEHYDROGENASES IN A PSEUDOMONAD. Biochim Biophys Acta 93:237-45 (1964) PMID:14251301
